Olfr282 (MGI:MGI:3030116)
GO-CAM causal activity model. Organism: Mus musculus.

Annotated activities:
- Or8s10 acts causally upstream of or within sensory perception of smell [PMID 14611657]
- Or8s10 acts causally upstream of or within G protein-coupled receptor signaling pathway [PMID 14611657]
- Or8s10 has olfactory receptor activity [PMID 14611657]
Other statements:
- Or8s10 (located in membrane) [PMID 14611657]